Automatic matches of the figure's words to Homo sapiens gene names (unchecked): CORIN, NANP, NPPA, NPR3, NPR1, NPR2, MTG1

Caption: ANP and corin signaling pathway. Corin cleavages pro-ANP into N-ANP and ANP. ANP binds to NPR-A/-B leading to increase in production of cGMP. ANP binds to NPR-C with high affinity facilitating its clearance from circulation through receptor-mediated internalization and degradation.
Paper: Aberrant pro-atrial natriuretic peptide/corin/natriuretic peptide receptor signaling is present in maternal vascular endothelium in preeclampsia. Yang Gu, et al. Pregnancy Hypertens. ;11:1-6. PMC5846113, F2
Pathway figure: ANP and corin signaling pathway
